PCTR1 (cpd47998) in ModelSEED biochemistry

formula C32H45N3O9S, charge -2, mass 647.782; SMILES CC/C=C\C[C@H](O)[C@@H](/C=C/C=C/C=C\C/C=C\C/C=C\CCC(=O)[O-])SC[C@H](NC(=O)CC[C@H]([NH3+])C(=O)[O-])C(=O)NCC(=O)[O-]; InChIKey RYALZZFZNGJXAF-BQBCQESNSA-L

Synonyms: (4Z,7Z,10Z,12E,14Z,16R,17S,19Z)-16-glutathionyl-17-hydroxy-docosahex-4,7,10,12,14,19-enoate; 16-glutathionyl,17-hydroxy-4Z,7Z,10Z,12E,14,19Z-docosahexaenoate; protectin-conjugate in tissue regeneration 1

MetaCyc CPD-25483

Consumed in:
- Amino-Acids-20 + PCTR1 <=> 5-L-GLUTAMYL-L-AMINO-ACID + PCTR2 (rxn57811)
- PCTR1 <=> GSH + (16S,17S)-epoxy-protectin (rxn58917)